Tyrosine metabolism in Chlamydomonas reinhardtii
Subsystem of iRC1080, a genome-scale metabolic model of Chlamydomonas reinhardtii. It holds 7 reactions and 8 genes.

reaction | equation | compartment | EC | gene rule | PMID
Maleylacetoacetate isomerase, nucleus | 4 Maleylacetoacetate => 4 Fumarylacetoacetate | nucleus | 5.2.1.2 | CRv4_Au5_s18_g7938_t1 | -
Tyrosine transaminase | 2-Oxoglutarate + L-Tyrosine <=> 3-(4-Hydroxyphenyl)pyruvate + L-Glutamate | cytosol | 2.6.1.57, 2.6.1.5, 2.6.1.9, 2.6.1.1 | CRv4_Au5_s2_g8757_t1 or CRv4_Au5_s2_g9246_t1 | -
3-(4-Hydroxyphenyl)pyruvate keto-enol-isomerase | 3-(4-Hydroxyphenyl)pyruvate <=> 2-Hydroxy-3-(4-hydroxyphenyl)propenoate | cytosol | 5.3.2.1, 5.3.2.6 | CRv4_Au5_s17_g7048_t1 | -
4 Hydroxyphenylpyruvateoxygen oxidoreductase | 3-(4-Hydroxyphenyl)pyruvate + O2 => CO2 + Homogentisate | cytosol | 1.13.11.27 | CRv4_Au5_s2_g9516_t1 or CRv4_Au5_s2_g9517_t1 | -
Homogentisateoxygen 1 2 oxidoreductase  decyclizing | Homogentisate + O2 => 4 Maleylacetoacetate + H+ | cytosol | 1.13.11.5 | CRv4_Au5_s2_g8623_t1 | -
Maleylacetoacetate isomerase | 4 Maleylacetoacetate => 4 Fumarylacetoacetate | cytosol | 5.2.1.2 | CRv4_Au5_s18_g7938_t1 | -
Fumarylacetoacetase | 4 Fumarylacetoacetate + H2O => Acetoacetate + Fumarate + H+ | cytosol | 3.7.1.2 | CRv4_Au5_s17_g7701_t1 | -